Caption: The MHC class I antigen processing and presentation pathway Proteins targeted to the proteasome through ubiquitination are cleaved into peptide fragments. A small proportion of these peptides are transported into the ER through TAP which forms part of the protein loading complex (PLC). In the ER the peptides are loaded onto MHC class I molecules (MHC I) which is facilitated by the macromolecular PLC including calreticulin (CRT), ERp57, tapasin (Tpn), TAP and MHC I. Peptides that are too long for binding are further trimmed by the aminopeptidases ERAP1 and 2. Once loaded with peptide, MHC I are released from the PLC and are exported to the cell surface for presentation to circulating CTL.
Paper: Antigen processing and immune regulation in the response to tumours. Emma Reeves, et al. Immunology. 2017 Jan;150(1):16-24. PMC5341504, F1
Pathway figure: The MHC class I antigen processing and presentation pathway Proteins targeted to the proteasome through ubiquitination are cleaved into peptide fragments
